Organism: Mus musculus
Source: PhosphoSitePlus regulatory sites

Modified sites with a known effect (1):
- Y787 phosphorylation: VAHHGGLyHTNAEVK | function: molecular association, regulation | process: cytoskeletal reorganization | protein binding: P130Cas (disrupted) | note: Y787 phosphorylation inhibits cell migration and membrane ruffling | PMID 15272013

Protein: Sh2d3c (SH2 domain containing 3C)
Protein type: Adaptor/scaffold
UniProt: Q9QZS8
